Ecrg4 (MGI:MGI:1926146)
GO-CAM causal activity model. Organism: Mus musculus.

Annotated activities:
- Ecrg4 acts causally upstream of or within cellular senescence [PMID 20404145]
- Ecrg4 acts causally upstream of or within anaphase-promoting complex-dependent catabolic process [PMID 20404145]
- Ecrg4 acts causally upstream of or within G1 to G0 transition [PMID 20404145]
Other statements:
- Ecrg4 (located in extracellular region) [PMID 20404145]